Reaction: Acyl-CoA + Sphingosyl-phosphocholine <-> Coenzyme A + Sphingomyelin (SABIO-RK)
Pathways: Sphingolipid metabolism
KEGG Reaction: R02543